Aldh1a1 (MGI:MGI:1353450)
GO-CAM causal activity model. Organism: Mus musculus.

Annotated activities:
- Aldh1a1 has 3-chloroallyl aldehyde dehydrogenase activity [direct assay: PMID 12610736]
- Aldh1a1 acts causally upstream of or within retinoic acid metabolic process (occurs in optic cup) [genetic interaction: PMID 16207763]
- Aldh1a1 acts causally upstream of or within positive regulation of apoptotic process (occurs in perioptic mesenchyme) [genetic interaction: PMID 16207763]
- Aldh1a1 acts causally upstream of or within response to xenobiotic stimulus [direct assay: PMID 18971422]
- Aldh1a1 acts causally upstream of or within retinoic acid metabolic process (occurs in cornea epithelium) [genetic interaction: PMID 16207763]
- Aldh1a1 acts causally upstream of or within retinoic acid metabolic process (occurs in retina) [mutant phenotype: PMID 16207763]
- Aldh1a1 acts causally upstream of or within embryonic eye morphogenesis [genetic interaction: PMID 16611695]
- Aldh1a1 acts causally upstream of or within retinoic acid metabolic process (occurs in neural retinal epithelium) [genetic interaction: PMID 16207763]
- Aldh1a1 acts causally upstream of or within optic cup morphogenesis involved in camera-type eye development [genetic interaction: PMID 16611695]
- Aldh1a1 acts causally upstream of or within retinol metabolic process [mutant phenotype: PMID 12851412]
- Aldh1a1 acts causally upstream of or within 9-cis-retinoic acid biosynthetic process [direct assay: PMID 11876656]
- Aldh1a1 acts causally upstream of or within retinoic acid metabolic process [mutant phenotype: PMID 12851412]